Organism: Homo sapiens

Complexes listed under this subunit:
PROC, [this subunit] x2 [PDB; PDB:9mot, PDB:9mov]
Coagulation factor Va complex: [this subunit] x2 [ComplexPortal, PDB; PMID 14755292, 14982929, 12524220; PDB:7kxy, PDB:1czv]

Subunit: F5